sodium sulfide
Homo sapiens, Comparative Toxicogenomics Database, MeSH C033479

Sodium sulfide results in increased metabolism of protein:
- SOD1 (PMID 15096637)

Interactions in context:
- [sodium sulfide results in increased abundance of Hydrogen Sulfide] inhibits the reaction [beryllium sulfate results in decreased expression of FTH1 mRNA] (PMID 36843388)
- [sodium sulfide results in increased abundance of Hydrogen Sulfide] inhibits the reaction [beryllium sulfate results in decreased expression of FTH1 protein] (PMID 36843388)
- [sodium sulfide results in increased abundance of Hydrogen Sulfide] inhibits the reaction [beryllium sulfate results in increased expression of NCOA4 mRNA] (PMID 36843388)
- [sodium sulfide results in increased abundance of Hydrogen Sulfide] inhibits the reaction [beryllium sulfate results in increased expression of NCOA4 protein] (PMID 36843388)
